Pathway: 3-deoxy-D-manno-octulosonate biosynthesis
Organism: Brucella ovis (strain ATCC 25840 / 63/290 / NCTC 10512)

Class: Carbohydrate biosynthesis

Sub-pathway: 3-deoxy-D-manno-octulosonate from D-ribulose 5-phosphate
Step 2 of 3: 2-dehydro-3-deoxyphosphooctonate aldolase, gene kdsA (BOV_1093), UniProt A5VQQ8, EC 2.5.1.55
  D-arabinose 5-phosphate + phosphoenolpyruvate + H2O = 3-deoxy-alpha-D-manno-2-octulosonate-8-phosphate + phosphate [RHEA:14053]
  Location: Cytoplasm
  Evidence for the pathway: by sequence model
